EC 1.1.1.110: aromatic 2-oxoacid reductase (BRENDA)
Reaction: (R)-(indol-3-yl)lactate + NAD+ = (indol-3-yl)pyruvate + NADH + H+
Class: Oxidoreductases > Acting on the CH-OH group of donors > With NAD+ or NADP+ as acceptor
Synonyms: (indol-3-yl)lactate:NAD+ oxidoreductase, (R)-aromatic lactate dehydrogenase, D-aryllactate D-hydrogenase, EC 1.1.1.222, indolelactate dehydrogenase
BRENDA pathways: tryptophan metabolism
MetaCyc pathways: 4-hydroxybenzoate biosynthesis I (eukaryotes); L-phenylalanine degradation IV (mammalian, via side chain); L-phenylalanine degradation VI (reductive Stickland reaction); L-tryptophan degradation IV (via indole-3-lactate); L-tryptophan degradation XIII (reductive Stickland reaction); L-tyrosine degradation V (reductive Stickland reaction); rosmarinic acid biosynthesis I; tropane alkaloids biosynthesis
KEGG pathways: Biosynthesis of secondary metabolites; Phenylalanine metabolism; Propanoate metabolism; Tropane, piperidine and pyridine alkaloid biosynthesis; Tyrosine metabolism; Ubiquinone and other terpenoid-quinone biosynthesis

Protein in Candida maltosa: studied in [Bode 1986]
Natural substrates and products in Candida maltosa: 3-(4-hydroxyphenyl)pyruvate + NAD(P)H -> (R)-3-(4-hydroxyphenyl)lactate + NAD(P)+ (involved in aromatic amino acid catabolism) [Bode 1986]
Substrates and products in Candida maltosa: 2-ketoisopentanoate + NAD(P)H <=> 2-hydroxyisopentanoate + NAD(P)+ (poor substrate) [Bode 1986]; 2-oxobutyrate + NAD(P)H + H+ <=> 2-hydroxybutyrate + NAD(P)+ (poor substrate) [Bode 1986]; 3-(4-hydroxyphenyl)pyruvate + NAD(P)H <=> (R)-3-(4-hydroxyphenyl)lactate + NAD(P)+ (the initial rate of oxidation is 100 fold lower than that of reduction) [Bode 1986]; indolepyruvate + NAD(P)H <=> indolelactate + NAD(P)+ (reduction at 30% the rate of p-hydroxyphenylpyruvate reduction) [Bode 1986]; best substrate for oxidation is p-hydroxyphenyllactate, D-phenyllactate is oxidized at 75% and indolelactate at 52% the rate of p-hydroxyphenyllactate [Bode 1986]; phenylpyruvate + NAD(P)H <=> D-phenyllactate + NAD(P)+ (reduction at 27% the rate of p-hydroxyphenylpyruvate reduction) [Bode 1986]; pyruvate + NAD(P)H + H+ <=> lactate + NAD(P)+ (poor substrate) [Bode 1986]
Metals and ions in Candida maltosa: Fe2+ (inhibitory) [Bode 1986]; Mn2+ (required) [Bode 1986]; Zn2+ (inhibitory) [Bode 1986]
Inhibitors (-) in Candida maltosa: 1,10-phenanthroline [Bode 1986]; EDTA [Bode 1986]
KM in Candida maltosa: 0.0077 mM for NADH [Bode 1986]; 0.0086 mM for NADPH [Bode 1986]; 0.021 mM for NADP+ [Bode 1986]; 0.044 mM for p-hydroxyphenylpyruvate [Bode 1986]; 0.067 mM for Indolepyruvate [Bode 1986]; 0.076 mM for p-hydroxyphenyllactate [Bode 1986]; 0.083 mM for D-phenyllactate [Bode 1986]; 0.093 mM for NAD+ [Bode 1986]; 0.094 mM for indolelactate [Bode 1986]
Specific activity in Candida maltosa: 4.5 µmol/min/mg (crude extract) [Bode 1986]; 1170 µmol/min/mg (purified enzyme) [Bode 1986]
Subunits in Candida maltosa: tetramer (4 * 68000, SDS-PAGE, gel filtration chromatography) [Bode 1986]
Molecular weight in Candida maltosa: 68000 Da (4 * 68000, SDS-PAGE, gel filtration chromatography) [Bode 1986]; 250000 Da (gel filtration) [Bode 1986]; 280000 Da (glycerol density gradient centrifugation) [Bode 1986]
pH optimum in Candida maltosa: 6.5 (reduction) [Bode 1986]; 9.5 (oxidation) [Bode 1986]
Temperature optimum in Candida maltosa: 50 °C [Bode 1986]
Temperature range in Candida maltosa: 20-60 °C [Bode 1986]
Thermal stability in Candida maltosa: 40 °C (significant loss of activity above 40°C) [Bode 1986]
Stability in Candida maltosa: unstable in buffers without glycerol, stabilized by adding 30-50% glycerol to the buffer [Bode 1986]

Protein in Clostridium sporogenes: studied in [Jean 1968]
Natural substrates and products in Clostridium sporogenes: indolelactate + NAD+ <=> indolepyruvate + NADH [Jean 1968]
Substrates and products in Clostridium sporogenes: indoleglycolate + NAD+ <=> indoleglyoxylate + NADH [Jean 1968]; p-hydroxyphenyllactate + NAD+ <=> p-hydroxyphenylpyruvate + NADH [Jean 1968]; phenyllactate + NAD+ <=> phenylpyruvate + NADH [Jean 1968]
Cofactors in Clostridium sporogenes: NAD+ [Jean 1968]
KM in Clostridium sporogenes: 0.0142 mM for NADH [Jean 1968]; 0.075 mM for p-hydroxyphenylpyruvate [Jean 1968]; 0.106 mM for phenylpyruvate [Jean 1968]; 0.195 mM for NAD+ [Jean 1968]; 0.691 mM for indoleglycolate [Jean 1968]; 1.03 mM for indolelactate [Jean 1968]; 1.77 mM for p-hydroxyphenyllactate [Jean 1968]; 2.21 mM for Phenyllactate [Jean 1968]
pH optimum in Clostridium sporogenes: 6-8 (indolepyruvate reduction) [Jean 1968]; 8-9 (indolelactate oxidation) [Jean 1968]
Storage in Clostridium sporogenes: -20°C, 100 mM potassium phosphate, pH 7.5, 1 mM mercaptoethanol, 6 months, no loss of activity, 0°C, 100 mM potassium phosphate, pH 7.5, 1 mM mercaptoethanol, 15 days, no loss of activity [Jean 1968]
Purification in Clostridium sporogenes: ammonium sulfate, DEAE-cellulose [Jean 1968]

Protein in Leishmania donovani donovani: studied in [Leelayoova 1992]
Natural substrates and products in Leishmania donovani donovani: 3-(4-hydroxyphenyl)pyruvate + NAD(P)H -> (R)-3-(4-hydroxyphenyl)lactate + NAD(P)+ (involved in aromatic amino acid catabolism) [Leelayoova 1992]
Substrates and products in Leishmania donovani donovani: 3-(4-hydroxyphenyl)pyruvate + NAD(P)H <=> (R)-3-(4-hydroxyphenyl)lactate + NAD(P)+ [Leelayoova 1992]; indolepyruvate + NAD(P)H <=> indolelactate + NAD(P)+ [Leelayoova 1992]
Cofactors in Leishmania donovani donovani: NADH [Leelayoova 1992]
Metals and ions in Leishmania donovani donovani: Mn2+ (required) [Leelayoova 1992]

References:
[Jean 1968] Jean, M.; DeMoss, R.D. Indolelactate dehydrogenase from Clostridium sporogenes (1968), Can. J. Microbiol., 14, 429-435.
[Bode 1986] Bode, R.; Lippoldt, A.; Birnbaum, D. Purification and properties of D-aromatic lactate dehydrogenase, an enzyme involved in the catabolism of the aromatic amino acids of Candida maltosa (1986), Biochem. Physiol. Pflanz., 181, 189-198.
[Leelayoova 1992] Leelayoova, S.; Marbury, D.; Rainey, P.M.; MacKenzie, N.E.; Hall, J.E. In vitro tryptophan catabolism by Leishmania donovani donovani promastigotes (1992), J. Protozool., 39, 350-358.